One subsystem of Curated model of A. baumannii ATCC 19606 (BioModels MODEL2406250008), a genome-scale metabolic model of Acinetobacter baumannii ATCC 19606 = CIP 70.34 = JCM 6841: 23 reactions and 25 genes.

1. acetyl-CoA:3-methyl-2-oxobutanoate C-acetyltransferase (thioester-hydrolysing, carboxymethyl-forming), EC 2.3.3.13
   alpha-Isopropylmalate + CoA ⇌ Acetyl-CoA + 3-Methyl-2-oxobutanoic acid + H2O  (cytoplasm)
   Genes: PROKKA_00644

2. Aacetyl-CoA:L-glutamate N-acetyltransferase, EC 2.3.1.1
   L-Glutamate + Acetyl-CoA → CoA + N-Acetyl-L-glutamate  (cytoplasm)
   Genes: PROKKA_00486 or PROKKA_01113

3. N2-Acetyl-L-ornithine:L-glutamate N-acetyltransferase, EC 2.3.1.35
   N-Acetylornithine + L-Glutamate ⇌ L-Ornithine + N-Acetyl-L-glutamate  (cytoplasm)
   Genes: PROKKA_00486

4. ATP:N-acetyl-L-glutamate 5-phosphotransferase, EC 2.7.2.8
   N-Acetyl-L-glutamate + ATP → ADP + N-Acetyl-L-glutamate 5-phosphate  (cytoplasm)
   Genes: PROKKA_00115

5. N-acetyl-L-glutamate-5-semialdehyde:NADP+ 5-oxidoreductase (phosphrylating), EC 1.2.1.38
   N-Acetyl-L-glutamate 5-phosphate + NADPH + H2O → NADP+ + Orthophosphate + N-Acetyl-L-glutamate 5-semialdehyde  (cytoplasm)
   Genes: PROKKA_02720

6. N2-Acetyl-L-ornithine:2-oxoglutarate aminotransferase, EC 2.6.1.11
   N-Acetyl-L-glutamate 5-semialdehyde + L-Glutamate → 2-Oxoglutarate + N-Acetylornithine  (cytoplasm)
   Genes: PROKKA_02693

7. L-Alanine:2-oxoglutarate aminotransferase, EC 2.6.1.2
   2-Oxoglutarate + L-Alanine ⇌ Pyruvate + L-Glutamate  (cytoplasm)
   Genes: PROKKA_03209

8. L-Aspartate:2-oxoglutarate aminotransferase, EC 2.6.1.1
   Oxaloacetate + L-Glutamate ⇌ L-Aspartate + 2-Oxoglutarate  (cytoplasm)
   Genes: PROKKA_02062

9. L-Phenylalanine:2-oxoglutarate aminotransferase, EC 2.6.1.1, 2.6.1.5, 2.6.1.9, 2.6.1.57
   L-Phenylalanine + 2-Oxoglutarate ⇌ Phenylpyruvate + L-Glutamate  (cytoplasm)
   Genes: PROKKA_00510 or PROKKA_02062 or PROKKA_01033

10. L-tyrosine:2-oxoglutarate aminotransferase, EC 2.6.1.1, 2.6.1.5, 2.6.1.9, 2.6.1.57
   3-(4-Hydroxyphenyl)pyruvate + L-Glutamate ⇌ 2-Oxoglutarate + L-Tyrosine  (cytoplasm)
   Genes: PROKKA_00510 or PROKKA_02062 or PROKKA_01033

11. L-Leucine:2-oxoglutarate aminotransferase, EC 2.6.1.6, 2.6.1.42, 2.6.1.67
   4-Methyl-2-oxopentanoate + L-Glutamate ⇌ 2-Oxoglutarate + L-Leucine  (cytoplasm)
   Genes: PROKKA_01760

12. L-Valine:2-oxoglutarate aminotransferase, EC 2.6.1.6, 2.6.1.42
   3-Methyl-2-oxobutanoic acid + L-Glutamate ⇌ 2-Oxoglutarate + L-Valine  (cytoplasm)
   Genes: PROKKA_01760

13. L-Isoleucine:2-oxoglutarate aminotransferase, EC 2.6.1.42
   L-Isoleucine + 2-Oxoglutarate ⇌ (S)-3-Methyl-2-oxopentanoic acid + L-Glutamate  (cytoplasm)
   Genes: PROKKA_01760

14. L-2,4-diaminobutyrate:2-oxoglutarate 4-aminotransferase, EC 2.6.1.76, 2.6.1.-
   L-Glutamate + L-Aspartate 4-semialdehyde → 2-Oxoglutarate + L-2,4-Diaminobutanoate  (cytoplasm)
   Genes: PROKKA_02117

15. ATP:L-aspartate 4-phosphotransferase, EC 2.7.2.4
   L-Aspartate + ATP → ADP + 4-Phospho-L-aspartate  (cytoplasm)
   Genes: PROKKA_03367

16. L-Aspartate-4-semialdehyde:NADP+ oxidoreductase (phosphorylating), EC 1.2.1.11
   4-Phospho-L-aspartate + NADPH → NADP+ + Orthophosphate + L-Aspartate 4-semialdehyde  (cytoplasm)
   Genes: PROKKA_00700

17. citrate hydroxymutase, EC 4.2.1.3
   Citrate ⇌ Isocitrate  (cytoplasm)
   Genes: PROKKA_00585 or PROKKA_02514 or PROKKA_01029

18. Isocitrate:NADP+ oxidoreductase (decarboxylating), EC 1.1.1.42
   Isocitrate + NADP+ → NADPH + 2-Oxoglutarate + CO2 + H+  (cytoplasm)
   Genes: PROKKA_02091 or PROKKA_02093

19. (R)-2,3-Dihydroxy-3-methylbutanoate hydro-lyase, EC 4.2.1.9
   (R)-2,3-Dihydroxy-3-methylbutanoate → 3-Methyl-2-oxobutanoic acid + H2O  (cytoplasm)
   Genes: PROKKA_02791 or PROKKA_01352 or PROKKA_02834

20. (R)-2,3-Dihydroxy-3-methylpentanoate hydro-lyase, EC 4.2.1.9
   (R)-2,3-Dihydroxy-3-methylpentanoate → (S)-3-Methyl-2-oxopentanoic acid + H2O  (cytoplasm)
   Genes: PROKKA_02791 or PROKKA_01352 or PROKKA_02834

21. (2R,3S)-3-isopropylmalate hydro-lyase (2-isopropylmaleate-forming), EC 4.2.1.33
   alpha-Isopropylmalate ⇌ (2R,3S)-3-Isopropylmalate  (cytoplasm)
   Genes: PROKKA_00711 and PROKKA_00712

22. (2R,3S)-3-isopropylmalate:NAD+ oxidoreductase, EC 1.1.1.85
   (2R,3S)-3-Isopropylmalate + NAD+ → NADH + (2S)-2-Isopropyl-3-oxosuccinate + H+  (cytoplasm)
   Genes: PROKKA_00709

23. spontaneous, EC 1.1.1.85
   (2S)-2-Isopropyl-3-oxosuccinate → 4-Methyl-2-oxopentanoate + CO2  (cytoplasm)

Subsystem: 2-Oxocarboxylic acid metabolism